mitochondrial tRNA modification G34 to Q (Dmel)
GO-CAM causal activity model. Organism: Drosophila melanogaster.

Activities in causal order:
1. CCA tRNA nucleotidyltransferase activity, enabled by CG2100 [sequence similarity: GO_REF:0000024]
   occurs in: mitochondrial matrix [GO_REF:0000024]
   part of: tRNA 3'-terminal CCA addition (part of mitochondrial tRNA 3'-end processing; input tRNA) [GO_REF:0000024]
   is constitutively upstream of step 8 (Tgt tRNA-guanosine(34) queuine transglycosylase activity); step 6 (Tgt tRNA-guanosine(34) queuine transglycosylase activity); step 4 (Tgt tRNA-guanosine(34) queuine transglycosylase activity); step 2 (Tgt tRNA-guanosine(34) queuine transglycosylase activity)

2. tRNA-guanosine(34) queuine transglycosylase activity, enabled by Tgt [biological aspect of ancestor: GO_REF:0000033]
   input: mt:tRNA:Tyr-GTA
   occurs in: cytoplasmic side of mitochondrial outer membrane [GO_REF:0000024]
   part of: tRNA wobble guanine modification [GO_REF:0000024]
   is constitutively upstream of step 3 (TyrRS-m tyrosine-tRNA ligase activity)

3. tyrosine-tRNA ligase activity, enabled by TyrRS-m [biological aspect of ancestor: GO_REF:0000033]
   mt:tRNA:Tyr-GTA + L-tyrosine zwitterion (located in mitochondrial matrix) => tRNA(Tyr)
   occurs in: mitochondrial matrix
   part of: tRNA aminoacylation for protein translation [GO_REF:0000002]

4. tRNA-guanosine(34) queuine transglycosylase activity, enabled by Tgt [biological aspect of ancestor: GO_REF:0000033]
   input: mt:tRNA:Asp-GTC
   occurs in: cytoplasmic side of mitochondrial outer membrane [GO_REF:0000024]
   part of: tRNA wobble guanine modification [GO_REF:0000024]
   is constitutively upstream of step 5 (AspRS-m aspartate-tRNA ligase activity)

5. aspartate-tRNA ligase activity, enabled by AspRS-m [biological aspect of ancestor: GO_REF:0000033]
   mt:tRNA:Asp-GTC + L-aspartate(1-) (located in mitochondrial matrix) => Asp-tRNA(Asp)
   occurs in: mitochondrial matrix
   part of: amino acid activation [GO_REF:0000033]

6. tRNA-guanosine(34) queuine transglycosylase activity, enabled by Tgt [biological aspect of ancestor: GO_REF:0000033]
   input: mt:tRNA:His-GTG
   occurs in: cytoplasmic side of mitochondrial outer membrane [GO_REF:0000024]
   part of: tRNA wobble guanine modification [GO_REF:0000024]
   is constitutively upstream of step 7 (HisRS histidine-tRNA ligase activity)

7. histidine-tRNA ligase activity, enabled by HisRS [biological aspect of ancestor: GO_REF:0000033]
   mt:tRNA:His-GTG + L-histidine zwitterion (located in mitochondrial matrix) => His-tRNA(His)
   occurs in: mitochondrial matrix
   part of: tRNA aminoacylation for protein translation [GO_REF:0000033]

8. tRNA-guanosine(34) queuine transglycosylase activity, enabled by Tgt [biological aspect of ancestor: GO_REF:0000033]
   input: mt:tRNA:Asn-GTT
   occurs in: cytoplasmic side of mitochondrial outer membrane [GO_REF:0000024]
   part of: tRNA wobble guanine modification [GO_REF:0000024]
   is constitutively upstream of step 9 (AsnRS-m asparagine-tRNA ligase activity)

9. asparagine-tRNA ligase activity, enabled by AsnRS-m [biological aspect of ancestor: GO_REF:0000033]
   mt:tRNA:Asn-GTT + L-asparagine zwitterion (located in mitochondrial matrix) => Asn-tRNA(Asn)
   occurs in: mitochondrial matrix
   part of: amino acid activation [GO_REF:0000033]

Gene products: AsnRS-m, AspRS-m, CG2100, HisRS, Tgt, TyrRS-m, mt:tRNA:Asn-GTT, mt:tRNA:Asp-GTC, mt:tRNA:His-GTG, mt:tRNA:Tyr-GTA